Organism: Pseudomonas aeruginosa PAO1
Source: PAMDB

## Proteins
imidazoleglycerol-phosphate synthase, cyclase subunit (hisF1, PA5140)

## Metabolites
Phosphate; NADH; L-Histidine; Oxoglutaric acid; Water; Pyrophosphate; 5-Aminoimidazole-4-carboxamide; L-Histidinol; Phosphoribosyl pyrophosphate; Phosphoribosyl-ATP; Hydrogen Ion; L-Glutamine; NAD; D-Erythro-imidazole-glycerol-phosphate; Histidinal; Imidazole acetol-phosphate; Phosphoribosyl-AMP; PhosphoribosylformiminoAICAR-phosphate; Phosphoribulosylformimino-AICAR-P; L-Glutamic acid

Pathway: histidine biosynthesis